Tetrahydrofolate interconversion in Agathobacter rectalis (strain ATCC 33656 / DSM 3377 / JCM 17463 / KCTC 5835 / VPI 0990) (Eubacterium rectale)

Class: One-carbon metabolism

Member: Formate--tetrahydrofolate ligase, gene fhs (EUBREC_1958), UniProt C4ZBG8, EC 6.3.4.3
  (6S)-5,6,7,8-tetrahydrofolate + formate + ATP = (6R)-10-formyltetrahydrofolate + ADP + phosphate [RHEA:20221]
  Evidence for the pathway: by sequence model
Member: Bifunctional protein FolD, gene folD (EUBREC_1957), UniProt C4ZBG7, EC 1.5.1.5, 3.5.4.9
  (6R)-5,10-methylene-5,6,7,8-tetrahydrofolate + NADP(+) = (6R)-5,10-methenyltetrahydrofolate + NADPH [RHEA:22812]
  (6R)-5,10-methenyltetrahydrofolate + H2O = (6R)-10-formyltetrahydrofolate + H(+) [RHEA:23700]
  Function: Catalyzes the oxidation of 5,10-methylenetetrahydrofolate to 5,10-methenyltetrahydrofolate and then the hydrolysis of 5,10-methenyltetrahydrofolate to 10-formyltetrahydrofolate.
  Evidence for the pathway: by sequence model
Member: Serine hydroxymethyltransferase, gene glyA (EUBREC_1119), UniProt C4ZH69, EC 2.1.2.1
  (6R)-5,10-methylene-5,6,7,8-tetrahydrofolate + glycine + H2O = (6S)-5,6,7,8-tetrahydrofolate + L-serine [RHEA:15481]
  Cofactors: pyridoxal 5'-phosphate
  Location: Cytoplasm
  Function: Catalyzes the reversible interconversion of serine and glycine with tetrahydrofolate (THF) serving as the one-carbon carrier. This reaction serves as the major source of one-carbon groups required for the biosynthesis of purines, thymidylate, methionine, and other important biomolecules. Also exhibits THF-independent aldolase activity toward beta-hydroxyamino acids, producing glycine and aldehydes, via a retro-aldol mechanism.
  Evidence for the pathway: by sequence model
